Regulon: Zur regulon
Species: Clostridium botulinum A str. ATCC 3502
Database: RegPrecise 3
Biological process: Zinc homeostasis
Effector: Zinc ion, (Zn2+)
Regulator family: FUR
Regulator locus tag: CBO3220
Regulog: Zur - Clostridia-1
Regulator type: Transcription factor
Regulation mode: repressor
Size: 6 genes in 4 operons
Method: comparative genomics reconstruction; positions are relative to the first gene's start codon

Regulated operons:
- znuA. Site: TAAATGCAAATAGTTTGCAATAA at -86 (score 6.4). Genes: znuA (CBO1363): Zinc ABC transporter, periplasmic-binding protein ZnuA.
- znuC-znuB. Site: TTATTGCAAACTATTTGCATTTA at -157 (score 6.4). Genes: znuC (CBO1362): Zinc ABC transporter, ATP-binding protein ZnuC; znuB (CBO1361): Zinc ABC transporter, inner membrane permease protein ZnuB.
- rpsD2. Site: ATATTGAAAATCATTTTCAGTTT at -92 (score 5.8). Genes: rpsD2 (CBO3405): SSU ribosomal protein S4p paralog.
- fld-CAC0588. Site: TAAATGAAATTGATTCTCACTTT at -78 (score 5.2). Genes: fld (CBO0346): Flavodoxin; CAC0588 (CBO0347): conserved hypothetical protein.
